Representative terpenoid biosynthesis pathway with cognate heat maps for transcript levels of genes from transcriptome data with substrates and products, colored arrows connect substrates to their corresponding products
Transcriptome and metabolite analyses reveal the complex metabolic genes involved in volatile terpenoid biosynthesis in garden sage (Salvia officinalis). Mohammed Ali, et al. Sci Rep. 2017;7:16074. PMC5700130, Figure 4

Representative terpenoid biosynthesis pathway with cognate heat maps for transcript levels of genes from transcriptome data with substrates and products, colored arrows connect substrates to their corresponding products. Green/red color-coded heat maps represent relative transcript levels of different terpenoid genes determined by Illumina HiSeq 2000 sequencing; red, upregulated; green, downregulated. Transcript levels data represent by FPKM: Fragments per Kilobase of transcripts per Million mapped fragments. MeV: MultiExperiment Viewer software was used to depict transcript levels. DXS: 1-deoxy-D-xylulose-5-phosphate synthase, DXR:1-deoxy-D-xylulose-5-phosphate reductoisomerase, MCT: 2-C-methyl-D-erythritol 4-phosphate cytidylyltransferase, ISPF: 2-C-methyl-D-erythritol 2,4-cyclodiphos-phate synthase, HDS:(E)-4-hydroxy-3-methylbut-2-enyl-diphosphate synthase, HDR: 4-hydroxy-3-methylbut-2-enyl diphosphate reductases, IDI: isopentenyl-diphosphate delta isomerase, AACT: acetyl-CoA C-acetyl transferase, HMGS: hydroxyl methyl glutaryl-CoA synthase, HMGR: hydroxymethyl glutaryl-CoA reductase (NADPH), MVK: mevalonate kinase, PMK: phospho-mevalonate kinase, GPPS: geranyl pyrophosphate synthase, FPPS: farnesyl pyrophosphate synthase, GGPS: geranylgeranyl pyrophosphate synthase, type II, CINO:1,8-cineole synthase, MYS: myrcene/ocimene synthase, LINA: (3S)-linalool synthase, NEOM:(+)-neomenthol dehydrogenase, SABI:(+)-sabinene synthase, TPS6:(−)-germacrene D synthase, AMS:beta-amyrin synthase, SEQ: Squalene monooxygenase, HUMS:α-humulene/β-caryophyllene synthase, GA2:gibberellin 2- -oxidase, GA20:gibberellin 20-oxidase, E-KS:ent-kaurene synthase, MAS:momilactone-A synthase, GA3:gibberellin 3-beta-dioxygenase, E-KIA: ent-isokaurene C2-hydroxylase, E-KIH:ent-kaurenoic acid hydroxylase, E-CDS: ent-copalyl diphosphate synthase.

Automatic matches of the figure's words to Homo sapiens gene names (unchecked): IDI1, IDI2, KLHL27, GGPS1
